NADP-dependent malic enzyme, mitochondrial (gene ME3, UniProt Q16798, HMDBP00859, locus 11cen-q22.3); also called Malic enzyme 3, NADP-ME

Organism: Homo sapiens
EC: 1.1.1.40
Location: Mitochondrion matrix
General function: Involved in oxidoreductase activity
Domains: malic (PF00390), Malic_M (PF03949)

Reactions
reaction R00216 (experimental data)

Associated metabolites
Magnesium; Manganese; NADP; NADPH; Malic acid; Pyruvic acid; NAD; NADH; Carbon dioxide; Hydroxypropanedioic acid (PMID 17139284, 17016423, 10592235); Oxalacetic acid; Hydrogen Ion

Pathways
Pyruvate metabolism (map00620)

Gene Ontology
Biological process: oxygen metabolic process; malate metabolic process; aerobic respiration; pyruvate metabolic process
Cellular component: mitochondrion; mitochondrial matrix
Function: malic enzyme activity; cation binding; metal ion binding; binding; nucleotide binding; catalytic activity; ion binding; oxidoreductase activity; nad or nadh binding; oxidoreductase activity, acting on ch-oh group of donors; oxidoreductase activity, acting on the ch-oh group of donors, nad or nadp as acceptor; malate dehydrogenase activity
Molecular function: malate dehydrogenase (oxaloacetate-decarboxylating) activity; malate dehydrogenase (oxaloacetate-decarboxylating) (NADP+) activity; cofactor binding; metal ion binding; NAD binding
Process: metabolic process; cellular metabolic process; organic acid metabolic process; oxoacid metabolic process; carboxylic acid metabolic process; oxidation reduction; dicarboxylic acid metabolic process; malate metabolic process

References
PMID 16554811, PMID 7818469